Organism: Homo sapiens
Source: HPMR, functional category of intercellular communication
Parent category: receptor

Members (13):
EPHA1, EPHA2, EPHA3, EPHA4, EPHA5, EPHA6, EPHA7, EPHA8, EPHB1, EPHB2, EPHB3, EPHB4, EPHB6

Category: ephrin